Organism: Glaesserella parasuis serovar 5 (strain SH0165) (Haemophilus parasuis)

Sub-pathway: 5-aminolevulinate from L-glutamyl-tRNA(Glu)
Step 1 of 2: Glutamyl-tRNA reductase, gene hemA (HAPS_0733), UniProt B8F4X6, EC 1.2.1.70
  (S)-4-amino-5-oxopentanoate + tRNA(Glu) + NADP(+) = L-glutamyl-tRNA(Glu) + NADPH + H(+) [RHEA:12344]
  Function: Catalyzes the NADPH-dependent reduction of glutamyl-tRNA(Glu) to glutamate 1-semialdehyde (GSA).
  Evidence for the pathway: by sequence model
Step 2 of 2: Glutamate-1-semialdehyde 2,1-aminomutase, gene hemL (HAPS_1765), UniProt B8F7H5, EC 5.4.3.8
  (S)-4-amino-5-oxopentanoate = 5-aminolevulinate [RHEA:14265]
  Cofactors: pyridoxal 5'-phosphate
  Location: Cytoplasm
  Evidence for the pathway: by sequence model

Pathway: protoporphyrin-IX biosynthesis (porphyrin-containing compound metabolism) in Glaesserella parasuis serovar 5 (strain SH0165) (Haemophilus parasuis).
